RHEA:87091: (2E,11Z)-docosadienoyl-CoA + H2O = (3R)-hydroxy-(11Z)-docosenoyl-CoA

Left side:
- (2E,11Z)-docosadienoyl-CoA [(2E,11Z)-docosadi-2,11-enoyl-CoA(4−)]: CHEBI:232888; formula C43H70N7O17P3S, charge -4; SMILES CCCCCCCCCC/C=C\CCCCCCC/C=C/C(=O)SCCNC(=O)CCNC(=O)[C@H](O)C(C)(C)COP(=O)([O-])OP(=O)([O-])OC[C@H]1O[C@@H](n2cnc3c(N)ncnc32)[C@H](O)[C@@H]1OP(=O)([O-])[O-]
- H2O [water]: CHEBI:15377; formula H2O, charge 0; SMILES O
Right side:
- (3R)-hydroxy-(11Z)-docosenoyl-CoA [3R-hydroxy-(11Z)-docosenoyl-CoA(4−)]: CHEBI:235443; formula C43H72N7O18P3S, charge -4; SMILES CCCCCCCCCC/C=C\CCCCCCC[C@@H](O)CC(=O)SCCNC(=O)CCNC(=O)[C@H](O)C(C)(C)COP(=O)([O-])OP(=O)([O-])OC[C@H]1O[C@@H](n2cnc3c(N)ncnc32)[C@H](O)[C@@H]1OP(=O)([O-])[O-]
Reaction SMILES (left to right): CCCCCCCCCC/C=C\CCCCCCC/C=C/C(=O)SCCNC(=O)CCNC(=O)[C@H](O)C(C)(C)COP(=O)([O-])OP(=O)([O-])OC[C@H]1O[C@@H](N2C=NC3=C2N=CN=C3N)[C@H](O)[C@@H]1OP(=O)([O-])[O-].[H]O[H]>>CCCCCCCCCC/C=C\CCCCCCC[C@@H](O)CC(=O)SCCNC(=O)CCNC(=O)[C@H](O)C(C)(C)COP(=O)([O-])OP(=O)([O-])OC[C@H]1O[C@@H](N2C=NC3=C2N=CN=C3N)[C@H](O)[C@@H]1OP(=O)([O-])[O-]
Status: preliminary, chemically balanced.
Comment: Inferred from experimental evidence in parent RHEA:78931.
Specific form of: a long-chain (3R)-hydroxyacyl-CoA = a long-chain (2E)-enoyl-CoA + H2O (RHEA:78931)

Enzymes curated in Swiss-Prot (3 proteins, 3 organisms):
- Homo sapiens (Human): HSD17B4, Peroxisomal multifunctional enzyme type 2 (P51659; physiological direction left-to-right; curator inference; PMID:15060085)
- Mus musculus (Mouse): Hsd17b4, Peroxisomal multifunctional enzyme type 2 (P51660; physiological direction left-to-right; by similarity)
- Rattus norvegicus (Rat): Hsd17b4, Peroxisomal multifunctional enzyme type 2 (P97852; physiological direction left-to-right; by similarity)

Literature: PMID:7042878, PMID:34532
